Compound: Aspidospermine
KEGG compound C09042

[Properties]
  Formula: C22H30N2O2
  Exact mass: 354.2307
  Mol weight: 354.49

[Classification]
  Phytochemical compounds > Alkaloids > Alkaloids derived from tryptophan and anthranilic acid > Indole alkaloids

[Cross-references]
  CAS: 466-49-9
  PubChem: 11234
  ChEBI: 28463
  KNApSAcK: C00024452 C00024465
  J-GLOBAL: J11.323I
